Organism: Plasmodium falciparum 3D7
Source: Malaria Parasite Metabolic Pathways (MPMP)

Proteins in the map:
- PF3D7_1359300: exosome complex exonuclease RRP44

This is the pathway Putative regulatory functions of nascent ncRNAs

Category: Genetic Information Processing > Transcription - snRNP assembly
